Pathway of glutamine utilization for the synthesis of citrulline
Plasma Glutamine Is a Minor Precursor for the Synthesis of Citrulline: A Multispecies Study. Juan C Marini, et al. J Nutr. 2017 Apr;147(4):549-555. PMC5368584, F1

Pathway of glutamine utilization for the synthesis of citrulline. The infusion of 2-[15N]-glutamine has the potential to label the amido (5-) group of glutamine and the amino (2-), δ (5-) and ureido nitrogen of citrulline. The contribution of glutamine to citrulline synthesis was determined as the conversion of glutamine M+1 to citrulline M+1 (dashed boxes), the conversion of 2-[15N]-glutamine to 2-[15N]-citrulline (solid rectangle), and the conversion of [2H5]-glutamine to [2H5] citrulline (not shown for clarity). The reactions shown in the gray-shaded center box take place in multiple organs and cell types. However, the synthesis of CP and citrulline occurs in enterocytes, the site of production of most of the circulating citrulline. CP, carbamoyl phosphate; GSA, glutamate semialdehyde; α-KG, α-ketoglutarate.
